MNXR178473: RXN0-6271.c

Reaction: ATP + G6345-MONOMER = ADP + PHOSPHO-DPIB
Not balanced or not checked.
Compounds:
- ATP (MNXM3; chebi:30616), C10H12N5O13P3, charge -4, SMILES NC1=NC=NC2=C1N=CN2[C@@H]1O[C@H](COP(=O)([O-])OP(=O)([O-])OP(=O)([O-])[O-])[C@@H](O)[C@H]1O
- G6345-MONOMER (MNXM521724; seedM:cpd29268)
- ADP (MNXM40333; chebi:456216), C10H12N5O10P2, charge -3, SMILES NC1=NC=NC2=C1N=CN2[C@@H]1O[C@H](COP(=O)([O-])OP(=O)([O-])[O-])[C@@H](O)[C@H]1O
- PHOSPHO-DPIB (MNXM680526; seedM:cpd29502)

The same reaction in each source database:
- ModelSEED rxn28733 (RXN0-6271.c): ATP + G6345-MONOMER = ADP + PHOSPHO-DPIB
